Automatic matches of the figure's words to Homo sapiens gene names (unchecked): STAT1, STAT6, TNF, ARG1, TRAF6, TLR4, MAPK6, MTOR

Caption: Schematic diagram summarizing macrophage polarization, key signaling inputs, downstream pathological consequences, and therapeutic intervention by engineered exosomes in knee osteoarthritis (KOA). Key signaling inputs driving macrophage polarization: M1 polarization is induced by IFN-γ and LPS via JAK/STAT1 and NF-κB pathways; M2 polarization is induced by IL-4 and IL-13 via STAT6 and PPARγ pathways. Macrophage polarization states: M1 (pro-inflammatory) macrophages are characterized by p-STAT1 and NF-κB activation; M2 (anti-inflammatory) macrophages are characterized by p-STAT6 and PPARγ activation. Downstream pathological consequences: M1 macrophages produce pro-inflammatory cytokines (TNF-α, IL-1β, IL-6), contributing to chronic synovitis and cartilage degradation in KOA. Therapeutic intervention by engineered exosomes: Exosomes derived from various sources deliver bioactive cargo (e.g., miR-146a, miR-766-3p, miR-205-5p) to modulate macrophage polarization. miR-146a-overexpressing exosomes inhibit TLR4/TRAF6/NF-κB signaling, reducing M1 polarization and promoting M2 shift; exosomes enriched with miR-766-3p and miR-205-5p directly promote M2 polarization, rebalancing the cytokine milieu and facilitating inflammation resolution and cartilage repair. This schematic integrates the molecular drivers, cellular phenotypes, and therapeutic strategies targeting macrophage polarization in KOA. Figure was manually drawn by the authors using Microsoft PowerPoint
Paper: Unlocking the potential of engineered exosomes for knee osteoarthritis therapy. Hanyue Li, et al. Front Immunol. 2026 Apr 29;17(NA). PMC13167554, F3
Pathway figure: Schematic diagram summarizing macrophage polarization, key signaling inputs, downstream pathological consequences, and therapeutic intervention by engineered exosomes in knee osteoarthritis (KOA)
